spirapril
Oryctolagus cuniculus, Comparative Toxicogenomics Database, MeSH C052555

Spirapril results in increased activity of protein:
- SLC15A2 (PMID 18713951)
